GATA1 (GATA binding protein 1)
Homo sapiens, CollecTRI

Content: signed transcription factor to target gene interactions collected from curated and text-mined resources

Activated targets (124):
- AGGF1 (angiogenic factor with G-patch and FHA domains 1): DoRothEA-A, ExTRI, GEREDB, HTRI, NTNU curated, SIGNOR, TRRUST; PMID 19556247
- AHSP (alpha hemoglobin stabilizing protein): ExTRI, HTRI, NTNU curated; PMID 16186125, 21232177
- ALAS2 (5'-aminolevulinate synthase 2): ExTRI, NTNU curated, TFactS, TRRUST; PMID 2050125, 23935018, 5343
- AMY1A (amylase alpha 1A): ExTRI, NTNU curated; PMID 12620400
- APOA1 (apolipoprotein A1): GEREDB; PMID 9507986
- BACE1 (beta-secretase 1): ExTRI, NTNU curated, TFactS, TRRUST; PMID 12815710
- BACH1 (BTB domain and CNC homolog 1): TRRUST; PMID 16492768
- BCL2L1 (BCL2 like 1): ExTRI, HTRI, NTNU curated; PMID 10381501, 17420275
- BDKRB1 (bradykinin receptor B1): TRRUST (sign from the factor's usual mode); PMID 10842322
- BIRC5 (baculoviral IAP repeat containing 5): ExTRI, NTNU curated; PMID 20101202
- BST2 (bone marrow stromal cell antigen 2): ExTRI, NTNU curated, TRRUST; PMID 16249385
- CA1 (carbonic anhydrase 1): ExTRI, NTNU curated; PMID 22609543
- CBFA2T3 (CBFA2/RUNX1 partner transcriptional co-repressor 3): ExTRI, NTNU curated; PMID 22443175
- CCL24 (C-C motif chemokine ligand 24): GEREDB; PMID 17917245
- CCND1 (cyclin D1): GEREDB (sign from the factor's usual mode); PMID 17317855
- CCR3 (C-C motif chemokine receptor 3): DoRothEA-A, ExTRI, GEREDB, HTRI, NTNU curated, TRRUST (sign from the factor's usual mode); PMID 21041734, 22217447
- CDA (cytidine deaminase): ExTRI, NTNU curated, TRRUST; PMID 14744791
- CDC6 (cell division cycle 6): ExTRI, NTNU curated, TRRUST; PMID 22871742
- CDKN1A (cyclin dependent kinase inhibitor 1A): ExTRI, NTNU curated; PMID 20495378
- CDKN1B (cyclin dependent kinase inhibitor 1B): ExTRI, NTNU curated (sign from the factor's usual mode); PMID 17016599
- CLDN11 (claudin 11): Pavlidis2021; PMID 17226765
- CLMP (CXADR like cell adhesion molecule): ExTRI, NTNU curated (sign from the factor's usual mode); PMID 17620326
- COPS5 (COP9 signalosome subunit 5): ExTRI, NTNU curated, Pavlidis2021, TRRUST; PMID 21689417
- CPA3 (carboxypeptidase A3): TFactS
- CPOX (coproporphyrinogen oxidase): ExTRI, GEREDB, NTNU curated (sign from the factor's usual mode); PMID 16483317, 9168923
- CTSE (cathepsin E): TFactS; PMID 11322887
- CYBB (cytochrome b-245 beta chain): DoRothEA-A, HTRI, SIGNOR, TRRUST; PMID 10734088
- DICER1 (dicer 1, ribonuclease III): ExTRI, NTNU curated, TRRUST; PMID 23426981
- DPYSL2 (dihydropyrimidinase like 2): TRRUST (sign from the factor's usual mode); PMID 15207709
- EDN1 (endothelin 1): ExTRI, NTNU curated; PMID 2388628
- EPB42 (erythrocyte membrane protein band 4.2): ExTRI, NTNU curated, TFactS; PMID 10395794
- EPO (erythropoietin): DoRothEA-A, ExTRI, GEREDB, HTRI, NTNU curated, TFactS, TRRUST; PMID 16471262, 8288642, 8677751
- EPOR (erythropoietin receptor): ExTRI, GEREDB, NTNU curated, TFactS, TRRUST; PMID 1312671, 1560536, 16274927, 16471262, 1650452, 17196618, 18469073, 23577103, 7659529, 8513868, 8585944
- ERCC1 (ERCC excision repair 1, endonuclease non-catalytic subunit): ExTRI, NTNU curated; PMID 17332341
- ESR1 (estrogen receptor 1): ExTRI, NTNU curated (sign from the factor's usual mode); PMID 12659635
- F13A1 (coagulation factor XIII A chain): TFactS, TRRUST; PMID 10037697
- FCER1A (Fc epsilon receptor Ia): ExTRI, NTNU curated, Pavlidis2021, SIGNOR, TRRUST; PMID 11971001, 24639354
- FCER1G (Fc epsilon receptor Ig): ExTRI, NTNU curated; PMID 15967781, 16522818, 24639354
- FCGR1A (Fc gamma receptor Ia): ExTRI, NTNU curated; PMID 15304324
- FCGRT (Fc gamma receptor and transporter): ExTRI, NTNU curated; PMID 10395650, 11971001, 12217383, 15304324
- FLI1 (Fli-1 proto-oncogene, ETS transcription factor): SIGNOR, TRRUST; PMID 10523830
- FURIN (furin, paired basic amino acid cleaving enzyme): TRRUST (sign from the factor's usual mode); PMID 12411321
- GATA1 (GATA binding protein 1): ExTRI, NTNU curated, SIGNOR, TFactS, TRRUST; PMID 12432220, 16492768, 17628529, 18250154, 20216212, 20542454, 8502237, 8585944
- GFI1B (growth factor independent 1B transcriptional repressor): DoRothEA-A, ExTRI, HTRI, NTNU curated, SIGNOR, TRRUST; PMID 15280509, 16177182, 19522008, 19965638, 20564185
- GNAS (GNAS complex locus): GEREDB, TRRUST (sign from the factor's usual mode); PMID 11418466
- GP1BA (glycoprotein Ib platelet subunit alpha): ExTRI, NTNU curated, SIGNOR; PMID 12724402, 17725493
- GP1BB (glycoprotein Ib platelet subunit beta): TRRUST; PMID 11418466, 8703016
- GP6 (glycoprotein VI platelet): ExTRI, NTNU curated, SIGNOR, TRRUST; PMID 12359731, 12377757
- GP9 (glycoprotein IX platelet): ExTRI, NTNU curated, SIGNOR, TRRUST; PMID 11418466, 12724402, 15466856, 20564185
- GPR162 (G protein-coupled receptor 162): HTRI (sign from the factor's usual mode); PMID 19735555
- GSTP1 (glutathione S-transferase pi 1): ExTRI, NTNU curated (sign from the factor's usual mode); PMID 16213016
- GYPA (glycophorin A (MNS blood group)): ExTRI, NTNU curated; PMID 14749362
- GYPB (glycophorin B (MNS blood group)): ExTRI, NTNU curated, TRRUST; PMID 1396593, 8634425
- HBA2 (hemoglobin subunit alpha 2): ExTRI, NTNU curated, TRRUST; PMID 12609092, 15215894, 17196618, 18655188, 1990287, 20564185, 21220744, 2233727, 8502237
- HBB (hemoglobin subunit beta): DoRothEA-A, ExTRI, HTRI, NTNU curated, TRRUST; PMID 12193659, 12379744, 12556492, 12556498, 14695898, 15358512, 1559609, 15833715, 17196618, 18586828, 20564185, 21220744 and 4 more
- HBD (hemoglobin subunit delta): ExTRI, NTNU curated (sign from the factor's usual mode); PMID 1515647, 21220744
- HBZ (hemoglobin subunit zeta): ExTRI, NTNU curated (sign from the factor's usual mode); PMID 2403638
- HCFC1R1 (host cell factor C1 regulator 1): TRRUST (sign from the factor's usual mode); PMID 22187427
- HDAC1 (histone deacetylase 1): GEREDB; PMID 19736310
- HEMGN (hemogen): ExTRI, NTNU curated, TRRUST (sign from the factor's usual mode); PMID 18599389, 20564185
- HHEX (hematopoietically expressed homeobox): GEREDB (sign from the factor's usual mode); PMID 15047729
- HLA-E (major histocompatibility complex, class I, E): ExTRI, GEREDB, NTNU curated; PMID 15226423
- HMBS (hydroxymethylbilane synthase): GEREDB (sign from the factor's usual mode); PMID 8413301
- HOXB2 (homeobox B2): ExTRI, NTNU curated, TFactS; PMID 7876223
- HSPA1A (heat shock protein family A (Hsp70) member 1A): GEREDB (sign from the factor's usual mode); PMID 16360329
- IFNG (interferon gamma): NTNU curated, TRRUST (sign from the factor's usual mode); PMID 12836278
- IGHE (immunoglobulin heavy constant epsilon): ExTRI, NTNU curated (sign from the factor's usual mode); PMID 10395650
- IL1A (interleukin 1 alpha): CytReg (sign from the factor's usual mode); PMID 22110660
- IL4 (interleukin 4): CytReg; PMID 15739164, 21454593
- IL5 (interleukin 5): CytReg; PMID 17687519
- IL6 (interleukin 6): ExTRI, NTNU curated (sign from the factor's usual mode); PMID 20176930
- IL9 (interleukin 9): CytReg, GEREDB; PMID 16650898
- INHA (inhibin subunit alpha): TFactS
- INHBB (inhibin subunit beta B): TFactS
- IRF8 (interferon regulatory factor 8): ExTRI, NTNU curated (sign from the factor's usual mode); PMID 20405120
- ITGA2B (integrin subunit alpha 2b): SIGNOR, TRRUST; PMID 17725493, 8408012
- KLF1 (KLF transcription factor 1): ExTRI, NTNU curated, SIGNOR, TFactS, TRRUST; PMID 18487511, 20564185, 8195185
- LCN2 (lipocalin 2): ExTRI, NTNU curated (sign from the factor's usual mode); PMID 9339356
- LTBP4 (latent transforming growth factor beta binding protein 4): ExTRI, NTNU curated, TRRUST; PMID 23741501
- MAFK (MAF bZIP transcription factor K): TFactS
- MBP (myelin basic protein): ExTRI, NTNU curated; PMID 10438731, 9558404
- MPL (MPL proto-oncogene, thrombopoietin receptor): ExTRI, NTNU curated, SIGNOR, TRRUST; PMID 11012226, 15466856, 8639837, 9427697
- MS4A2 (membrane spanning 4-domains A2): Pavlidis2021; PMID 24639354
- MUC1 (mucin 1, cell surface associated): TRRUST (sign from the factor's usual mode); PMID 17078870
- MYB (MYB proto-oncogene, transcription factor): ExTRI, NTNU curated (sign from the factor's usual mode); PMID 12673198
- NBEAL2 (neurobeachin like 2): SIGNOR; PMID 28082341
- NFE2 (nuclear factor, erythroid 2): DoRothEA-A, HTRI, TRRUST (sign from the factor's usual mode); PMID 16648487, 20564185
- NFIL3 (nuclear factor, interleukin 3 regulated): ExTRI, NTNU curated (sign from the factor's usual mode); PMID 12023274
- NR0B2 (nuclear receptor subfamily 0 group B member 2): NTNU curated; PMID 12842887
- PBXIP1 (PBX homeobox interacting protein 1): TRRUST (sign from the factor's usual mode); PMID 22187427
- PECAM1 (platelet and endothelial cell adhesion molecule 1): ExTRI, NTNU curated (sign from the factor's usual mode); PMID 8955189, 9028949
- PF4 (platelet factor 4): ExTRI, GEREDB, NTNU curated, TRRUST; PMID 12609849, 12732210, 16141689, 8288642, 9874259
- PIGA (phosphatidylinositol glycan anchor biosynthesis class A): GEREDB (sign from the factor's usual mode); PMID 11568013
- PKLR (pyruvate kinase L/R): ExTRI, NTNU curated; PMID 8449904
- PLCG1 (phospholipase C gamma 1): ExTRI, NTNU curated (sign from the factor's usual mode); PMID 22390417
- PLEK (pleckstrin): ExTRI, NTNU curated (sign from the factor's usual mode); PMID 17628529
- PLK2 (polo like kinase 2): ExTRI, NTNU curated; PMID 22138223
- PRDX5 (peroxiredoxin 5): ExTRI, NTNU curated (sign from the factor's usual mode); PMID 22020876
- PRG2 (proteoglycan 2, pro eosinophil major basic protein): ExTRI, NTNU curated, TFactS, TRRUST; PMID 10438731, 12202480, 9558404
- PTH (parathyroid hormone): ExTRI, NTNU curated (sign from the factor's usual mode); PMID 12370121
- RHAG (Rh associated glycoprotein): TFactS
- RNASE2 (ribonuclease A family member 2): HTRI (sign from the factor's usual mode); PMID 19279013
- RUNX1 (RUNX family transcription factor 1): TRRUST (sign from the factor's usual mode); PMID 16628190
- RUNX1T1 (RUNX1 partner transcriptional co-repressor 1): ExTRI, NTNU curated, SIGNOR; PMID 20487545
- SEMG1 (semenogelin 1): TRRUST (sign from the factor's usual mode); PMID 18602691
- SFRP4 (secreted frizzled related protein 4): GEREDB (sign from the factor's usual mode); PMID 12974383
- SLC19A1 (solute carrier family 19 member 1): GEREDB; PMID 16225938
- SLC25A37 (solute carrier family 25 member 37): ExTRI, NTNU curated (sign from the factor's usual mode); PMID 21248200
- SLC26A3 (solute carrier family 26 member 3): NTNU curated; PMID 17761837
- SMAD1 (SMAD family member 1): TRRUST (sign from the factor's usual mode); PMID 22036566
- SPTA1 (spectrin alpha, erythrocytic 1): SIGNOR; PMID 10037687
- SPTB (spectrin beta, erythrocytic): ExTRI, NTNU curated (sign from the factor's usual mode); PMID 10936858
- STAT1 (signal transducer and activator of transcription 1): GEREDB; PMID 18060035
- SULT2A1 (sulfotransferase family 2A member 1): TRRUST (sign from the factor's usual mode); PMID 22865859
- TAC1 (tachykinin precursor 1): GEREDB; PMID 15123623, 17043224
- TAC3 (tachykinin precursor 3): ExTRI, NTNU curated; PMID 15123623
- TAL1 (TAL bHLH transcription factor 1, erythroid differentiation factor): ExTRI, GEREDB, NTNU curated, SIGNOR, TFactS, TRRUST; PMID 1396592, 7632958, 7678994, 8058326, 9786909
- TBXA2R (thromboxane A2 receptor): DoRothEA-A, ExTRI, HTRI, NTNU curated, TRRUST; PMID 18698092
- TIMP1 (TIMP metallopeptidase inhibitor 1): ExTRI, NTNU curated; PMID 16107690
- TNFRSF10B (TNF receptor superfamily member 10b): ExTRI, NTNU curated (sign from the factor's usual mode); PMID 15110170
- WNK4 (WNK lysine deficient protein kinase 4): ExTRI, NTNU curated; PMID 18793746
- WT1 (WT1 transcription factor): DoRothEA-A, ExTRI, GEREDB, HTRI, NTNU curated, Pavlidis2021, TRRUST; PMID 10360378, 12513776, 19212333, 7890725, 8683991, 9259412
- YBX1 (Y-box binding protein 1): ExTRI, NTNU curated; PMID 12646178
- ZXDC (ZXD family zinc finger C): HTRI (sign from the factor's usual mode); PMID 19735555

Repressed targets (24):
- C1QA (complement C1q A chain): ExTRI, NTNU curated; PMID 22784578
- CBFB (core-binding factor subunit beta): ExTRI, NTNU curated, SIGNOR, TRRUST; PMID 19825991
- CCND2 (cyclin D2): GEREDB; PMID 12832487
- CCR5 (C-C motif chemokine receptor 5): GEREDB; PMID 16091457
- CD80 (CD80 molecule): GEREDB; PMID 20405120
- CD86 (CD86 molecule): GEREDB; PMID 20405120
- CDK6 (cyclin dependent kinase 6): GEREDB; PMID 12832487
- CEBPA (CCAAT enhancer binding protein alpha): SIGNOR, TRRUST; PMID 19825991
- DACH1 (dachshund family transcription factor 1): ExTRI, NTNU curated, TRRUST; PMID 22902925
- GATA2 (GATA binding protein 2): ExTRI, GEREDB, NTNU curated, SIGNOR; PMID 12432220, 14695898, 19114560, 20670937, 21853041
- HBE1 (hemoglobin subunit epsilon 1): ExTRI, GEREDB, NTNU curated, TRRUST; PMID 7882983, 8423810, 9553070
- HBG1 (hemoglobin subunit gamma 1): DoRothEA-A, ExTRI, HTRI, NTNU curated, SIGNOR, TRRUST; PMID 12567445, 12609092, 1379347, 16200778, 1688723, 18443038, 19114560, 19447160, 20395365, 21220744, 21609963, 2336386 and 5 more
- HBG2 (hemoglobin subunit gamma 2): SIGNOR; PMID 20395365
- HOXA10 (homeobox A10): ExTRI, NTNU curated, SIGNOR; PMID 17688409
- IL13 (interleukin 13): CytReg, ExTRI, NTNU curated, Pavlidis2021; PMID 15229217, 15494506
- IL33R (interleukin 33 receptor): ExTRI, NTNU curated, TRRUST; PMID 22865859
- ITGAX (integrin subunit alpha X): ExTRI, GEREDB, NTNU curated; PMID 20405120
- KIT (KIT proto-oncogene, receptor tyrosine kinase): ExTRI, GEREDB, NTNU curated, SIGNOR; PMID 16024808, 20405120, 27858941, 9345037
- MYC (MYC proto-oncogene, bHLH transcription factor): ExTRI, HTRI, NTNU curated; PMID 12832487, 19522008, 24336126
- NPR1 (natriuretic peptide receptor 1): ExTRI, GEREDB, NTNU curated; PMID 12095686, 16517010
- PPOX (protoporphyrinogen oxidase): GEREDB, TRRUST; PMID 17364814, 18191920
- PTGFR (prostaglandin F receptor): TRRUST; PMID 14746914
- SPI1 (Spi-1 proto-oncogene): ExTRI, GEREDB, NTNU curated, TRRUST; PMID 10753833, 19491391
- ZNF268 (zinc finger protein 268): ExTRI, NTNU curated, SIGNOR, TRRUST; PMID 22235304
